O4,O5--dimethylthujaplicatin (cpd33714) in ModelSEED biochemistry

formula C22H26O7, charge 0, mass 402.443; SMILES COc1cc(C[C@H]2COC(=O)[C@@H]2Cc2cc(OC)c(OC)c(OC)c2)ccc1O; InChIKey NQDCTUUMEFECTD-JKSUJKDBSA-N

MetaCyc CPD-17594

Formed in:
- S-Adenosyl-L-methionine + 5-O-methylthujaplicatin <=> S-Adenosyl-homocysteine + H+ + O4,O5--dimethylthujaplicatin (rxn43865)
Consumed in:
- NADPH + O2 + H+ + O4,O5--dimethylthujaplicatin => 2 H2O + NADP + Dihydroanhydropodorhizol (rxn43537)
- O2 + Reduced flavin + O4,O5--dimethylthujaplicatin <=> 2 H2O + H+ + Dihydroanhydropodorhizol + Flavin (rxn59380)